RAB27A (RAB27A, member RAS oncogene family)
Signalling relations curated in SPIKE. Organism: Homo sapiens.

Member of: Rab GTPases (family)
Upstream: mir-124a inhibits (-) RAB27A [Lovis 2008, PMID 18177263]
Interacts with: MLPH [PMID 17045265]; COPS6 (IP) [PMID 16169070]; CCR5 (Y2H) [PMID 17145710]; CEP126 (Y2H) [PMID 16169070, 17145710]; ZBTB16 (IP) [PMID 16169070]; RIF1 (Y2H) [PMID 17145710]; LRIF1 (Y2H) [PMID 16169070]; EEF1A1 (IP) [PMID 16169070]; GDF9 (IP) [PMID 16169070]; ERG28 (IP) [PMID 16169070]